Category: Normal lung tissue
Organism: Homo sapiens
Source: UniProt tissue, tissue

Members (3):
CHCHD3, SPON2, TMEM196